Automatic matches of the figure's words to Homo sapiens gene names (unchecked): NGF, PAK1, ABI1, ARF6, GIT1

Caption: Overview of signaling pathways implicated in hyperstimulation of macropinocytosis and vacuolization of macropinosome-derived compartments. Known stimuli discussed in this review are shown in blue. Dashed lines denote pathways where specific mechanisms and intermediates are not yet defined. Some pathways may be operational only in certain cell types. The effects of constitutively active Ras and high concentrations of METH require activation of Rac1. In addition to altering the amount of active Arf6 via GIT-1, sustained activation of Rac1 has the potential to affect multiple protein targets known to function in actin remodeling, membrane ruffling and initial steps of macropinocytosis (e.g., PAK1, POR1, WAVE2). The effects of NGF in cells overexpressing TrkA depend on casein kinase 1 (CK1), but the specific function of CK1 in macropinocytosis is obscure. The effects of Vacquinol-1 require MKK4, a downstream component of the Rac1-JNK stress signaling pathway. It is not yet clear how MKK4 functions in macropinosome biogenesis or trafficking. The compounds MIPP and MOMIPP, have inverse effects on the activation states of Rab5 (macropinosomes and early endosomes) and Rab7 (late endosomes). They probably exert their effects by altering vesicular trafficking steps downstream from those regulated by Rac1 and Arf6.
Paper: Non-apoptotic cell death associated with perturbations of macropinocytosis. William A. Maltese, et al. Front Physiol. 2015;6:38. PMC4329815, F3
Pathway figure: Signaling pathways implicated in hyperstimulation of macropinocytosis and vacuolization of macropinosome-derived compartments
